MNXR165188: reaction in the MetaNetX namespace

Reaction: acetyl-CoA + purpurea glycoside A = CoA + lanatoside A
Mass and charge balanced.
Compounds:
- acetyl-CoA (MNXM1104266; chebi:57288), C23H34N7O17P3S, charge -4, SMILES CC(=O)SCCNC(=O)CCNC(=O)[C@H](O)C(C)(C)COP(=O)([O-])OP(=O)([O-])OC[C@H]1O[C@@H](N2C=NC3=C2N=CN=C3N)[C@H](O)[C@@H]1OP(=O)([O-])[O-]
- purpurea glycoside A (MNXM819581; metacycM:CPD-22610), C47H74O18, charge 0, SMILES C[C@H]1O[C@@H](O[C@H]2CC[C@@]3(C)[C@H](CC[C@@H]4[C@@H]3CC[C@]3(C)[C@@H](C5=CC(=O)OC5)CC[C@]43O)C2)C[C@H](O)[C@@H]1O[C@H]1C[C@H](O)[C@H](O[C@H]2C[C@H](O)[C@H](O[C@@H]3O[C@H](CO)[C@@H](O)[C@H](O)[C@H]3O)[C@@H](C)O2)[C@@H](C)O1
- CoA (MNXM727276; chebi:57287), C21H32N7O16P3S, charge -4, SMILES CC(C)(COP(=O)([O-])OP(=O)([O-])OC[C@H]1O[C@@H](N2C=NC3=C2N=CN=C3N)[C@H](O)[C@@H]1OP(=O)([O-])[O-])[C@@H](O)C(=O)NCCC(=O)NCCS
- lanatoside A (MNXM819582; metacycM:CPD-22613), C49H76O19, charge 0, SMILES CC(=O)O[C@H]1C[C@H](O[C@H]2[C@@H](O)C[C@H](O[C@H]3[C@@H](O)C[C@H](O[C@H]4CC[C@@]5(C)[C@H](CC[C@@H]6[C@@H]5CC[C@]5(C)[C@@H](C7=CC(=O)OC7)CC[C@]65O)C4)O[C@@H]3C)O[C@@H]2C)O[C@H](C)[C@H]1O[C@@H]1O[C@H](CO)[C@@H](O)[C@H](O)[C@H]1O
EC numbers: 2.3.1.M87

The same reaction in each source database:
- MetaCyc RXN-20980: acetyl-CoA + purpurea glycoside A => lanatoside A + coenzyme A
